Caption: A model for salt-mediated and JA-dependent cell elongation inhibition in Arabidopsis roots. Salt-mediated cell elongation inhibition could be regulated by two pathways. The first is JA independent while the second one is JA dependent. The JA-dependent pathway probably begins with an increase of JA-Ile levels in the MZ and the stele (DZ) by a still unknown mechanism leading to JA signaling activation (this work). Once JA signaling is activated the up-regulation of JA-responsive genes such as JAZ (this work) and others (presumed) occurs. During salt stress response cell elongation is inhibited in the EZ (this work) decreasing primary root growth in Arabidopsis. The dashed lines indicate presumed steps of the pathway. The numbers 1, 2 and 3 indicate steps dependent on JAR1, COI1 and proteasome, respectively. Cell elongation inhibition in the EZ represented by number 4, is triggered by salt stress or osmotic stress by a mechanism dependent on AOS, COI1, JAZ3 destabilization and MYC2/3/4. The asterisk denotes a presumed increase of JA-Ile levels based on JAZ1-GUS stability in the JA-Ile sensor line.
Paper: Salt stress response triggers activation of the jasmonate signaling pathway leading to inhibition of cell elongation in Arabidopsis primary root. Camilo E. Valenzuela, et al. J Exp Bot. 2016 Jul;67(14):4209-4220. PMC5301928, F6
Pathway figure: A model for salt-mediated and JA-dependent cell elongation inhibition in Arabidopsis roots
